RBAKDN (Homo sapiens): relations recorded in Comparative Toxicogenomics Database

RBAKDN is affected by aristolochic acid A [PMID 33212167]; benzo[a]pyrene [PMID 27901495].